2,4,5,2',4',5'-hexachlorobiphenyl (part 14 of 20)
Mus musculus, Comparative Toxicogenomics Database, MeSH C014024

- [2,4,4'-trichlorobiphenyl co-treated with 2,5,2',5'-tetrachlorobiphenyl co-treated with 2,4,5,2',5'-pentachlorobiphenyl co-treated with 2,2',3',4,4',5-hexachlorobiphenyl co-treated with 2,4,5,2',4',5'-hexachlorobiphenyl co-treated with PCB 180] results in increased expression of PCDHB21 mRNA (PMID 25510870)
- [Tetrachlorodibenzodioxin co-treated with 2,4,5,2',4',5'-hexachlorobiphenyl co-treated with Diethylhexyl Phthalate co-treated with bisphenol A] results in increased expression of PCK1 mRNA (PMID 28433925)
- [2,4,4'-trichlorobiphenyl co-treated with 2,5,2',5'-tetrachlorobiphenyl co-treated with 2,4,5,2',5'-pentachlorobiphenyl co-treated with 2,2',3',4,4',5-hexachlorobiphenyl co-treated with 2,4,5,2',4',5'-hexachlorobiphenyl co-treated with PCB 180] results in decreased expression of PCNP mRNA (PMID 25510870)
- [2,4,4'-trichlorobiphenyl co-treated with 2,5,2',5'-tetrachlorobiphenyl co-treated with 2,4,5,2',5'-pentachlorobiphenyl co-treated with 2,2',3',4,4',5-hexachlorobiphenyl co-treated with 2,4,5,2',4',5'-hexachlorobiphenyl co-treated with PCB 180] results in decreased expression of PCP2 mRNA (PMID 25510870)
- [2,4,4'-trichlorobiphenyl co-treated with 2,5,2',5'-tetrachlorobiphenyl co-treated with 2,4,5,2',5'-pentachlorobiphenyl co-treated with 2,2',3',4,4',5-hexachlorobiphenyl co-treated with 2,4,5,2',4',5'-hexachlorobiphenyl co-treated with PCB 180] results in decreased expression of PCSK1N mRNA (PMID 25510870)
- [2,4,4'-trichlorobiphenyl co-treated with 2,5,2',5'-tetrachlorobiphenyl co-treated with 2,4,5,2',5'-pentachlorobiphenyl co-treated with 2,2',3',4,4',5-hexachlorobiphenyl co-treated with 2,4,5,2',4',5'-hexachlorobiphenyl co-treated with PCB 180] results in increased expression of PCSK9 mRNA (PMID 25510870)
- [2,4,4'-trichlorobiphenyl co-treated with 2,5,2',5'-tetrachlorobiphenyl co-treated with 2,4,5,2',5'-pentachlorobiphenyl co-treated with 2,2',3',4,4',5-hexachlorobiphenyl co-treated with 2,4,5,2',4',5'-hexachlorobiphenyl co-treated with PCB 180] results in increased expression of PDE1C mRNA (PMID 25510870)
- [2,4,4'-trichlorobiphenyl co-treated with 2,5,2',5'-tetrachlorobiphenyl co-treated with 2,4,5,2',5'-pentachlorobiphenyl co-treated with 2,2',3',4,4',5-hexachlorobiphenyl co-treated with 2,4,5,2',4',5'-hexachlorobiphenyl co-treated with PCB 180] results in decreased expression of PDE4B mRNA (PMID 25510870)
- [2,4,4'-trichlorobiphenyl co-treated with 2,5,2',5'-tetrachlorobiphenyl co-treated with 2,4,5,2',5'-pentachlorobiphenyl co-treated with 2,2',3',4,4',5-hexachlorobiphenyl co-treated with 2,4,5,2',4',5'-hexachlorobiphenyl co-treated with PCB 180] results in increased expression of PDE4DIP mRNA (PMID 25510870)
- [2,4,4'-trichlorobiphenyl co-treated with 2,5,2',5'-tetrachlorobiphenyl co-treated with 2,4,5,2',5'-pentachlorobiphenyl co-treated with 2,2',3',4,4',5-hexachlorobiphenyl co-treated with 2,4,5,2',4',5'-hexachlorobiphenyl co-treated with PCB 180] results in increased expression of PDE5A mRNA (PMID 25510870)
- [2,4,4'-trichlorobiphenyl co-treated with 2,5,2',5'-tetrachlorobiphenyl co-treated with 2,4,5,2',5'-pentachlorobiphenyl co-treated with 2,2',3',4,4',5-hexachlorobiphenyl co-treated with 2,4,5,2',4',5'-hexachlorobiphenyl co-treated with PCB 180] results in decreased expression of PDE6H mRNA (PMID 25510870)
- [2,4,4'-trichlorobiphenyl co-treated with 2,5,2',5'-tetrachlorobiphenyl co-treated with 2,4,5,2',5'-pentachlorobiphenyl co-treated with 2,2',3',4,4',5-hexachlorobiphenyl co-treated with 2,4,5,2',4',5'-hexachlorobiphenyl co-treated with PCB 180] results in increased expression of PDE7A mRNA (PMID 25510870)
- [2,4,4'-trichlorobiphenyl co-treated with 2,5,2',5'-tetrachlorobiphenyl co-treated with 2,4,5,2',5'-pentachlorobiphenyl co-treated with 2,2',3',4,4',5-hexachlorobiphenyl co-treated with 2,4,5,2',4',5'-hexachlorobiphenyl co-treated with PCB 180] results in decreased expression of PDE7B mRNA (PMID 25510870)
- [2,4,4'-trichlorobiphenyl co-treated with 2,5,2',5'-tetrachlorobiphenyl co-treated with 2,4,5,2',5'-pentachlorobiphenyl co-treated with 2,2',3',4,4',5-hexachlorobiphenyl co-treated with 2,4,5,2',4',5'-hexachlorobiphenyl co-treated with PCB 180] results in increased expression of PDGFRA mRNA (PMID 25510870)
- 2,4,5,2',4',5'-hexachlorobiphenyl inhibits the reaction [Tetrachlorodibenzodioxin results in decreased expression of PDK1 mRNA] (PMID 21851831)
- [2,4,4'-trichlorobiphenyl co-treated with 2,5,2',5'-tetrachlorobiphenyl co-treated with 2,4,5,2',5'-pentachlorobiphenyl co-treated with 2,2',3',4,4',5-hexachlorobiphenyl co-treated with 2,4,5,2',4',5'-hexachlorobiphenyl co-treated with PCB 180] results in decreased expression of PDLIM2 mRNA (PMID 25510870)
- [2,4,4'-trichlorobiphenyl co-treated with 2,5,2',5'-tetrachlorobiphenyl co-treated with 2,4,5,2',5'-pentachlorobiphenyl co-treated with 2,2',3',4,4',5-hexachlorobiphenyl co-treated with 2,4,5,2',4',5'-hexachlorobiphenyl co-treated with PCB 180] results in decreased expression of PDP2 mRNA (PMID 25510870)
- [2,4,4'-trichlorobiphenyl co-treated with 2,5,2',5'-tetrachlorobiphenyl co-treated with 2,4,5,2',5'-pentachlorobiphenyl co-treated with 2,2',3',4,4',5-hexachlorobiphenyl co-treated with 2,4,5,2',4',5'-hexachlorobiphenyl co-treated with PCB 180] results in decreased expression of PDXK mRNA (PMID 25510870)
- [2,4,4'-trichlorobiphenyl co-treated with 2,5,2',5'-tetrachlorobiphenyl co-treated with 2,4,5,2',5'-pentachlorobiphenyl co-treated with 2,2',3',4,4',5-hexachlorobiphenyl co-treated with 2,4,5,2',4',5'-hexachlorobiphenyl co-treated with PCB 180] results in decreased expression of PDZD9 mRNA (PMID 25510870)
- [2,4,4'-trichlorobiphenyl co-treated with 2,5,2',5'-tetrachlorobiphenyl co-treated with 2,4,5,2',5'-pentachlorobiphenyl co-treated with 2,2',3',4,4',5-hexachlorobiphenyl co-treated with 2,4,5,2',4',5'-hexachlorobiphenyl co-treated with PCB 180] results in decreased expression of PENK mRNA (PMID 25510870)
- [Tetrachlorodibenzodioxin co-treated with 2,4,5,2',4',5'-hexachlorobiphenyl co-treated with Diethylhexyl Phthalate co-treated with bisphenol A] affects the expression of PER1 mRNA (PMID 32784060)
- [Tetrachlorodibenzodioxin co-treated with 2,4,5,2',4',5'-hexachlorobiphenyl co-treated with Diethylhexyl Phthalate co-treated with bisphenol A] results in increased expression of PER1 mRNA (PMID 28433925)
- [Tetrachlorodibenzodioxin co-treated with 2,4,5,2',4',5'-hexachlorobiphenyl co-treated with Diethylhexyl Phthalate co-treated with bisphenol A] affects the expression of PER2 mRNA (PMID 32784060)
- [Tetrachlorodibenzodioxin co-treated with 2,4,5,2',4',5'-hexachlorobiphenyl co-treated with Diethylhexyl Phthalate co-treated with bisphenol A] results in increased expression of PER2 mRNA (PMID 28433925)
- [Tetrachlorodibenzodioxin co-treated with 2,4,5,2',4',5'-hexachlorobiphenyl co-treated with Diethylhexyl Phthalate co-treated with bisphenol A] results in increased expression of PER3 mRNA (PMID 28433925)
- [2,4,4'-trichlorobiphenyl co-treated with 2,5,2',5'-tetrachlorobiphenyl co-treated with 2,4,5,2',5'-pentachlorobiphenyl co-treated with 2,2',3',4,4',5-hexachlorobiphenyl co-treated with 2,4,5,2',4',5'-hexachlorobiphenyl co-treated with PCB 180] results in decreased expression of PEX5L mRNA (PMID 25510870)
- [2,4,4'-trichlorobiphenyl co-treated with 2,5,2',5'-tetrachlorobiphenyl co-treated with 2,4,5,2',5'-pentachlorobiphenyl co-treated with 2,2',3',4,4',5-hexachlorobiphenyl co-treated with 2,4,5,2',4',5'-hexachlorobiphenyl co-treated with PCB 180] results in decreased expression of PFDN5 mRNA (PMID 25510870)
- [2,4,4'-trichlorobiphenyl co-treated with 2,5,2',5'-tetrachlorobiphenyl co-treated with 2,4,5,2',5'-pentachlorobiphenyl co-treated with 2,2',3',4,4',5-hexachlorobiphenyl co-treated with 2,4,5,2',4',5'-hexachlorobiphenyl co-treated with PCB 180] results in increased expression of PFKFB1 mRNA (PMID 25510870)
- [2,4,4'-trichlorobiphenyl co-treated with 2,5,2',5'-tetrachlorobiphenyl co-treated with 2,4,5,2',5'-pentachlorobiphenyl co-treated with 2,2',3',4,4',5-hexachlorobiphenyl co-treated with 2,4,5,2',4',5'-hexachlorobiphenyl co-treated with PCB 180] results in decreased expression of PFKP mRNA (PMID 25510870)
- [2,4,4'-trichlorobiphenyl co-treated with 2,5,2',5'-tetrachlorobiphenyl co-treated with 2,4,5,2',5'-pentachlorobiphenyl co-treated with 2,2',3',4,4',5-hexachlorobiphenyl co-treated with 2,4,5,2',4',5'-hexachlorobiphenyl co-treated with PCB 180] results in decreased expression of PGC mRNA (PMID 25510870)
- [Tetrachlorodibenzodioxin co-treated with 2,4,5,2',4',5'-hexachlorobiphenyl co-treated with Diethylhexyl Phthalate co-treated with bisphenol A] results in decreased expression of PGD mRNA (PMID 28433925)
- [2,4,4'-trichlorobiphenyl co-treated with 2,5,2',5'-tetrachlorobiphenyl co-treated with 2,4,5,2',5'-pentachlorobiphenyl co-treated with 2,2',3',4,4',5-hexachlorobiphenyl co-treated with 2,4,5,2',4',5'-hexachlorobiphenyl co-treated with PCB 180] results in decreased expression of PGR mRNA (PMID 25510870)
- [2,4,4'-trichlorobiphenyl co-treated with 2,5,2',5'-tetrachlorobiphenyl co-treated with 2,4,5,2',5'-pentachlorobiphenyl co-treated with 2,2',3',4,4',5-hexachlorobiphenyl co-treated with 2,4,5,2',4',5'-hexachlorobiphenyl co-treated with PCB 180] results in increased expression of PHF20L1 mRNA (PMID 25510870)
- [2,4,4'-trichlorobiphenyl co-treated with 2,5,2',5'-tetrachlorobiphenyl co-treated with 2,4,5,2',5'-pentachlorobiphenyl co-treated with 2,2',3',4,4',5-hexachlorobiphenyl co-treated with 2,4,5,2',4',5'-hexachlorobiphenyl co-treated with PCB 180] results in increased expression of PHF6 mRNA (PMID 25510870)
- [2,4,4'-trichlorobiphenyl co-treated with 2,5,2',5'-tetrachlorobiphenyl co-treated with 2,4,5,2',5'-pentachlorobiphenyl co-treated with 2,2',3',4,4',5-hexachlorobiphenyl co-treated with 2,4,5,2',4',5'-hexachlorobiphenyl co-treated with PCB 180] results in increased expression of PHIP mRNA (PMID 25510870)
- [2,4,4'-trichlorobiphenyl co-treated with 2,5,2',5'-tetrachlorobiphenyl co-treated with 2,4,5,2',5'-pentachlorobiphenyl co-treated with 2,2',3',4,4',5-hexachlorobiphenyl co-treated with 2,4,5,2',4',5'-hexachlorobiphenyl co-treated with PCB 180] results in decreased expression of PHLDB3 mRNA (PMID 25510870)
- [2,4,4'-trichlorobiphenyl co-treated with 2,5,2',5'-tetrachlorobiphenyl co-treated with 2,4,5,2',5'-pentachlorobiphenyl co-treated with 2,2',3',4,4',5-hexachlorobiphenyl co-treated with 2,4,5,2',4',5'-hexachlorobiphenyl co-treated with PCB 180] results in increased expression of PHXR4 mRNA (PMID 25510870)
- [2,4,4'-trichlorobiphenyl co-treated with 2,5,2',5'-tetrachlorobiphenyl co-treated with 2,4,5,2',5'-pentachlorobiphenyl co-treated with 2,2',3',4,4',5-hexachlorobiphenyl co-treated with 2,4,5,2',4',5'-hexachlorobiphenyl co-treated with PCB 180] results in decreased expression of PHYHIP mRNA (PMID 25510870)
- [2,4,4'-trichlorobiphenyl co-treated with 2,5,2',5'-tetrachlorobiphenyl co-treated with 2,4,5,2',5'-pentachlorobiphenyl co-treated with 2,2',3',4,4',5-hexachlorobiphenyl co-treated with 2,4,5,2',4',5'-hexachlorobiphenyl co-treated with PCB 180] results in increased expression of PIDD1 mRNA (PMID 25510870)
- [2,4,4'-trichlorobiphenyl co-treated with 2,5,2',5'-tetrachlorobiphenyl co-treated with 2,4,5,2',5'-pentachlorobiphenyl co-treated with 2,2',3',4,4',5-hexachlorobiphenyl co-treated with 2,4,5,2',4',5'-hexachlorobiphenyl co-treated with PCB 180] results in increased expression of PIK3CG mRNA (PMID 25510870)
- [Tetrachlorodibenzodioxin co-treated with 2,4,5,2',4',5'-hexachlorobiphenyl co-treated with Diethylhexyl Phthalate co-treated with bisphenol A] results in increased expression of PIK3R1 mRNA (PMID 28433925)
- [2,4,4'-trichlorobiphenyl co-treated with 2,5,2',5'-tetrachlorobiphenyl co-treated with 2,4,5,2',5'-pentachlorobiphenyl co-treated with 2,2',3',4,4',5-hexachlorobiphenyl co-treated with 2,4,5,2',4',5'-hexachlorobiphenyl co-treated with PCB 180] results in decreased expression of PILRB2 mRNA (PMID 25510870)
- [2,4,4'-trichlorobiphenyl co-treated with 2,5,2',5'-tetrachlorobiphenyl co-treated with 2,4,5,2',5'-pentachlorobiphenyl co-treated with 2,2',3',4,4',5-hexachlorobiphenyl co-treated with 2,4,5,2',4',5'-hexachlorobiphenyl co-treated with PCB 180] results in increased expression of PIMREG mRNA (PMID 25510870)
- [2,4,4'-trichlorobiphenyl co-treated with 2,5,2',5'-tetrachlorobiphenyl co-treated with 2,4,5,2',5'-pentachlorobiphenyl co-treated with 2,2',3',4,4',5-hexachlorobiphenyl co-treated with 2,4,5,2',4',5'-hexachlorobiphenyl co-treated with PCB 180] results in decreased expression of PIP5K1C mRNA (PMID 25510870)
- [2,4,4'-trichlorobiphenyl co-treated with 2,5,2',5'-tetrachlorobiphenyl co-treated with 2,4,5,2',5'-pentachlorobiphenyl co-treated with 2,2',3',4,4',5-hexachlorobiphenyl co-treated with 2,4,5,2',4',5'-hexachlorobiphenyl co-treated with PCB 180] results in increased expression of PIRA7 mRNA (PMID 25510870)
- [2,4,4'-trichlorobiphenyl co-treated with 2,5,2',5'-tetrachlorobiphenyl co-treated with 2,4,5,2',5'-pentachlorobiphenyl co-treated with 2,2',3',4,4',5-hexachlorobiphenyl co-treated with 2,4,5,2',4',5'-hexachlorobiphenyl co-treated with PCB 180] results in decreased expression of PITPNM1 mRNA (PMID 25510870)
- [2,4,4'-trichlorobiphenyl co-treated with 2,5,2',5'-tetrachlorobiphenyl co-treated with 2,4,5,2',5'-pentachlorobiphenyl co-treated with 2,2',3',4,4',5-hexachlorobiphenyl co-treated with 2,4,5,2',4',5'-hexachlorobiphenyl co-treated with PCB 180] results in increased expression of PJVK mRNA (PMID 25510870)
- 2,4,5,2',4',5'-hexachlorobiphenyl promotes the reaction [Tetrachlorodibenzodioxin results in increased expression of PLA2G12A mRNA] (PMID 21851831)
- Tetrachlorodibenzodioxin promotes the reaction [2,4,5,2',4',5'-hexachlorobiphenyl results in increased expression of PLA2G12A mRNA] (PMID 21851831)
- [2,4,4'-trichlorobiphenyl co-treated with 2,5,2',5'-tetrachlorobiphenyl co-treated with 2,4,5,2',5'-pentachlorobiphenyl co-treated with 2,2',3',4,4',5-hexachlorobiphenyl co-treated with 2,4,5,2',4',5'-hexachlorobiphenyl co-treated with PCB 180] results in decreased expression of PLA2G2E mRNA (PMID 25510870)
- Tetrachlorodibenzodioxin inhibits the reaction [2,4,5,2',4',5'-hexachlorobiphenyl results in increased expression of PLA2G6 mRNA] (PMID 21851831)
- [2,4,4'-trichlorobiphenyl co-treated with 2,5,2',5'-tetrachlorobiphenyl co-treated with 2,4,5,2',5'-pentachlorobiphenyl co-treated with 2,2',3',4,4',5-hexachlorobiphenyl co-treated with 2,4,5,2',4',5'-hexachlorobiphenyl co-treated with PCB 180] results in increased expression of PLAGL1 mRNA (PMID 25510870)
- [2,4,4'-trichlorobiphenyl co-treated with 2,5,2',5'-tetrachlorobiphenyl co-treated with 2,4,5,2',5'-pentachlorobiphenyl co-treated with 2,2',3',4,4',5-hexachlorobiphenyl co-treated with 2,4,5,2',4',5'-hexachlorobiphenyl co-treated with PCB 180] results in decreased expression of PLCB4 mRNA (PMID 25510870)
- [2,4,4'-trichlorobiphenyl co-treated with 2,5,2',5'-tetrachlorobiphenyl co-treated with 2,4,5,2',5'-pentachlorobiphenyl co-treated with 2,2',3',4,4',5-hexachlorobiphenyl co-treated with 2,4,5,2',4',5'-hexachlorobiphenyl co-treated with PCB 180] results in decreased expression of PLCD3 mRNA (PMID 25510870)
- [2,4,4'-trichlorobiphenyl co-treated with 2,5,2',5'-tetrachlorobiphenyl co-treated with 2,4,5,2',5'-pentachlorobiphenyl co-treated with 2,2',3',4,4',5-hexachlorobiphenyl co-treated with 2,4,5,2',4',5'-hexachlorobiphenyl co-treated with PCB 180] results in increased expression of PLCG1 mRNA (PMID 25510870)
- [2,4,4'-trichlorobiphenyl co-treated with 2,5,2',5'-tetrachlorobiphenyl co-treated with 2,4,5,2',5'-pentachlorobiphenyl co-treated with 2,2',3',4,4',5-hexachlorobiphenyl co-treated with 2,4,5,2',4',5'-hexachlorobiphenyl co-treated with PCB 180] results in decreased expression of PLCH2 mRNA (PMID 25510870)
- [2,4,4'-trichlorobiphenyl co-treated with 2,5,2',5'-tetrachlorobiphenyl co-treated with 2,4,5,2',5'-pentachlorobiphenyl co-treated with 2,2',3',4,4',5-hexachlorobiphenyl co-treated with 2,4,5,2',4',5'-hexachlorobiphenyl co-treated with PCB 180] results in decreased expression of PLCXD3 mRNA (PMID 25510870)
- [2,4,4'-trichlorobiphenyl co-treated with 2,5,2',5'-tetrachlorobiphenyl co-treated with 2,4,5,2',5'-pentachlorobiphenyl co-treated with 2,2',3',4,4',5-hexachlorobiphenyl co-treated with 2,4,5,2',4',5'-hexachlorobiphenyl co-treated with PCB 180] results in decreased expression of PLEKHA1 mRNA (PMID 25510870)
- [2,4,4'-trichlorobiphenyl co-treated with 2,5,2',5'-tetrachlorobiphenyl co-treated with 2,4,5,2',5'-pentachlorobiphenyl co-treated with 2,2',3',4,4',5-hexachlorobiphenyl co-treated with 2,4,5,2',4',5'-hexachlorobiphenyl co-treated with PCB 180] results in increased expression of PLEKHA6 mRNA (PMID 25510870)
- [2,4,4'-trichlorobiphenyl co-treated with 2,5,2',5'-tetrachlorobiphenyl co-treated with 2,4,5,2',5'-pentachlorobiphenyl co-treated with 2,2',3',4,4',5-hexachlorobiphenyl co-treated with 2,4,5,2',4',5'-hexachlorobiphenyl co-treated with PCB 180] results in decreased expression of PLEKHB1 mRNA (PMID 25510870)
- [2,4,4'-trichlorobiphenyl co-treated with 2,5,2',5'-tetrachlorobiphenyl co-treated with 2,4,5,2',5'-pentachlorobiphenyl co-treated with 2,2',3',4,4',5-hexachlorobiphenyl co-treated with 2,4,5,2',4',5'-hexachlorobiphenyl co-treated with PCB 180] results in decreased expression of PLEKHD1 mRNA (PMID 25510870)
- [2,4,4'-trichlorobiphenyl co-treated with 2,5,2',5'-tetrachlorobiphenyl co-treated with 2,4,5,2',5'-pentachlorobiphenyl co-treated with 2,2',3',4,4',5-hexachlorobiphenyl co-treated with 2,4,5,2',4',5'-hexachlorobiphenyl co-treated with PCB 180] results in decreased expression of PLEKHG6 mRNA (PMID 25510870)
- [Tetrachlorodibenzodioxin co-treated with 2,4,5,2',4',5'-hexachlorobiphenyl co-treated with Diethylhexyl Phthalate co-treated with bisphenol A] results in increased expression of PLIN4 mRNA (PMID 28433925)
- [2,4,4'-trichlorobiphenyl co-treated with 2,5,2',5'-tetrachlorobiphenyl co-treated with 2,4,5,2',5'-pentachlorobiphenyl co-treated with 2,2',3',4,4',5-hexachlorobiphenyl co-treated with 2,4,5,2',4',5'-hexachlorobiphenyl co-treated with PCB 180] results in increased expression of PLK1 mRNA (PMID 25510870)
- [2,4,4'-trichlorobiphenyl co-treated with 2,5,2',5'-tetrachlorobiphenyl co-treated with 2,4,5,2',5'-pentachlorobiphenyl co-treated with 2,2',3',4,4',5-hexachlorobiphenyl co-treated with 2,4,5,2',4',5'-hexachlorobiphenyl co-treated with PCB 180] results in decreased expression of PLN mRNA (PMID 25510870)
- [2,4,4'-trichlorobiphenyl co-treated with 2,5,2',5'-tetrachlorobiphenyl co-treated with 2,4,5,2',5'-pentachlorobiphenyl co-treated with 2,2',3',4,4',5-hexachlorobiphenyl co-treated with 2,4,5,2',4',5'-hexachlorobiphenyl co-treated with PCB 180] results in increased expression of PLPBP mRNA (PMID 25510870)
- [2,4,4'-trichlorobiphenyl co-treated with 2,5,2',5'-tetrachlorobiphenyl co-treated with 2,4,5,2',5'-pentachlorobiphenyl co-treated with 2,2',3',4,4',5-hexachlorobiphenyl co-treated with 2,4,5,2',4',5'-hexachlorobiphenyl co-treated with PCB 180] results in increased expression of PLPPR1 mRNA (PMID 25510870)
- [2,4,4'-trichlorobiphenyl co-treated with 2,5,2',5'-tetrachlorobiphenyl co-treated with 2,4,5,2',5'-pentachlorobiphenyl co-treated with 2,2',3',4,4',5-hexachlorobiphenyl co-treated with 2,4,5,2',4',5'-hexachlorobiphenyl co-treated with PCB 180] results in increased expression of PLPPR3 mRNA (PMID 25510870)
- [Tetrachlorodibenzodioxin co-treated with 2,4,5,2',4',5'-hexachlorobiphenyl co-treated with Diethylhexyl Phthalate co-treated with bisphenol A] results in decreased expression of PLTP mRNA (PMID 28433925)
- [2,4,4'-trichlorobiphenyl co-treated with 2,5,2',5'-tetrachlorobiphenyl co-treated with 2,4,5,2',5'-pentachlorobiphenyl co-treated with 2,2',3',4,4',5-hexachlorobiphenyl co-treated with 2,4,5,2',4',5'-hexachlorobiphenyl co-treated with PCB 180] results in increased expression of PLXNA2 mRNA (PMID 25510870)
- [2,4,4'-trichlorobiphenyl co-treated with 2,5,2',5'-tetrachlorobiphenyl co-treated with 2,4,5,2',5'-pentachlorobiphenyl co-treated with 2,2',3',4,4',5-hexachlorobiphenyl co-treated with 2,4,5,2',4',5'-hexachlorobiphenyl co-treated with PCB 180] results in increased expression of PLXNA3 mRNA (PMID 25510870)
- [2,4,4'-trichlorobiphenyl co-treated with 2,5,2',5'-tetrachlorobiphenyl co-treated with 2,4,5,2',5'-pentachlorobiphenyl co-treated with 2,2',3',4,4',5-hexachlorobiphenyl co-treated with 2,4,5,2',4',5'-hexachlorobiphenyl co-treated with PCB 180] results in decreased expression of PLXNA4OS1 mRNA (PMID 25510870)
- [2,4,4'-trichlorobiphenyl co-treated with 2,5,2',5'-tetrachlorobiphenyl co-treated with 2,4,5,2',5'-pentachlorobiphenyl co-treated with 2,2',3',4,4',5-hexachlorobiphenyl co-treated with 2,4,5,2',4',5'-hexachlorobiphenyl co-treated with PCB 180] results in increased expression of PLXNC1 mRNA (PMID 25510870)
- [Tetrachlorodibenzodioxin co-treated with 2,4,5,2',4',5'-hexachlorobiphenyl co-treated with Diethylhexyl Phthalate co-treated with bisphenol A] results in decreased expression of PML mRNA (PMID 28433925)
- [Tetrachlorodibenzodioxin co-treated with 2,4,5,2',4',5'-hexachlorobiphenyl co-treated with Diethylhexyl Phthalate co-treated with bisphenol A] results in decreased expression of PMVK mRNA (PMID 28433925)
- [2,4,4'-trichlorobiphenyl co-treated with 2,5,2',5'-tetrachlorobiphenyl co-treated with 2,4,5,2',5'-pentachlorobiphenyl co-treated with 2,2',3',4,4',5-hexachlorobiphenyl co-treated with 2,4,5,2',4',5'-hexachlorobiphenyl co-treated with PCB 180] results in decreased expression of PNCK mRNA (PMID 25510870)
- [2,4,4'-trichlorobiphenyl co-treated with 2,5,2',5'-tetrachlorobiphenyl co-treated with 2,4,5,2',5'-pentachlorobiphenyl co-treated with 2,2',3',4,4',5-hexachlorobiphenyl co-treated with 2,4,5,2',4',5'-hexachlorobiphenyl co-treated with PCB 180] results in increased expression of PNISR mRNA (PMID 25510870)
- [2,4,4'-trichlorobiphenyl co-treated with 2,5,2',5'-tetrachlorobiphenyl co-treated with 2,4,5,2',5'-pentachlorobiphenyl co-treated with 2,2',3',4,4',5-hexachlorobiphenyl co-treated with 2,4,5,2',4',5'-hexachlorobiphenyl co-treated with PCB 180] results in increased expression of PNLIP mRNA (PMID 25510870)
- [Dietary Sucrose co-treated with Dietary Fats co-treated with bisphenol A co-treated with Diethylhexyl Phthalate co-treated with Tetrachlorodibenzodioxin co-treated with 2,4,5,2',4',5'-hexachlorobiphenyl] results in decreased expression of PNPLA2 mRNA (PMID 30722647)
- [Tetrachlorodibenzodioxin co-treated with 2,4,5,2',4',5'-hexachlorobiphenyl co-treated with Diethylhexyl Phthalate co-treated with bisphenol A] results in increased expression of PNPLA2 mRNA (PMID 28433925)
- [2,4,4'-trichlorobiphenyl co-treated with 2,5,2',5'-tetrachlorobiphenyl co-treated with 2,4,5,2',5'-pentachlorobiphenyl co-treated with 2,2',3',4,4',5-hexachlorobiphenyl co-treated with 2,4,5,2',4',5'-hexachlorobiphenyl co-treated with PCB 180] results in decreased expression of PNPLA5 mRNA (PMID 25510870)
- [2,4,4'-trichlorobiphenyl co-treated with 2,5,2',5'-tetrachlorobiphenyl co-treated with 2,4,5,2',5'-pentachlorobiphenyl co-treated with 2,2',3',4,4',5-hexachlorobiphenyl co-treated with 2,4,5,2',4',5'-hexachlorobiphenyl co-treated with PCB 180] results in increased expression of POLA1 mRNA (PMID 25510870)
- [2,4,4'-trichlorobiphenyl co-treated with 2,5,2',5'-tetrachlorobiphenyl co-treated with 2,4,5,2',5'-pentachlorobiphenyl co-treated with 2,2',3',4,4',5-hexachlorobiphenyl co-treated with 2,4,5,2',4',5'-hexachlorobiphenyl co-treated with PCB 180] results in increased expression of POLA2 mRNA (PMID 25510870)
- [2,4,4'-trichlorobiphenyl co-treated with 2,5,2',5'-tetrachlorobiphenyl co-treated with 2,4,5,2',5'-pentachlorobiphenyl co-treated with 2,2',3',4,4',5-hexachlorobiphenyl co-treated with 2,4,5,2',4',5'-hexachlorobiphenyl co-treated with PCB 180] results in increased expression of POLE mRNA (PMID 25510870)
- [2,4,4'-trichlorobiphenyl co-treated with 2,5,2',5'-tetrachlorobiphenyl co-treated with 2,4,5,2',5'-pentachlorobiphenyl co-treated with 2,2',3',4,4',5-hexachlorobiphenyl co-treated with 2,4,5,2',4',5'-hexachlorobiphenyl co-treated with PCB 180] results in increased expression of POLE2 mRNA (PMID 25510870)
- [2,4,4'-trichlorobiphenyl co-treated with 2,5,2',5'-tetrachlorobiphenyl co-treated with 2,4,5,2',5'-pentachlorobiphenyl co-treated with 2,2',3',4,4',5-hexachlorobiphenyl co-treated with 2,4,5,2',4',5'-hexachlorobiphenyl co-treated with PCB 180] results in increased expression of POLQ mRNA (PMID 25510870)
- [2,4,4'-trichlorobiphenyl co-treated with 2,5,2',5'-tetrachlorobiphenyl co-treated with 2,4,5,2',5'-pentachlorobiphenyl co-treated with 2,2',3',4,4',5-hexachlorobiphenyl co-treated with 2,4,5,2',4',5'-hexachlorobiphenyl co-treated with PCB 180] results in increased expression of POLR1A mRNA (PMID 25510870)
- [2,4,4'-trichlorobiphenyl co-treated with 2,5,2',5'-tetrachlorobiphenyl co-treated with 2,4,5,2',5'-pentachlorobiphenyl co-treated with 2,2',3',4,4',5-hexachlorobiphenyl co-treated with 2,4,5,2',4',5'-hexachlorobiphenyl co-treated with PCB 180] results in decreased expression of POM121L2 mRNA (PMID 25510870)
- [2,4,5,2',4',5'-hexachlorobiphenyl co-treated with Diethylnitrosamine] results in increased expression of PON1 protein (PMID 23457121)
- [2,4,4'-trichlorobiphenyl co-treated with 2,5,2',5'-tetrachlorobiphenyl co-treated with 2,4,5,2',5'-pentachlorobiphenyl co-treated with 2,2',3',4,4',5-hexachlorobiphenyl co-treated with 2,4,5,2',4',5'-hexachlorobiphenyl co-treated with PCB 180] results in increased expression of POPDC1 mRNA (PMID 25510870)
- [2,4,4'-trichlorobiphenyl co-treated with 2,5,2',5'-tetrachlorobiphenyl co-treated with 2,4,5,2',5'-pentachlorobiphenyl co-treated with 2,2',3',4,4',5-hexachlorobiphenyl co-treated with 2,4,5,2',4',5'-hexachlorobiphenyl co-treated with PCB 180] results in increased expression of POPDC3 mRNA (PMID 25510870)
- [Tetrachlorodibenzodioxin co-treated with 2,4,5,2',4',5'-hexachlorobiphenyl co-treated with Diethylhexyl Phthalate co-treated with bisphenol A] results in increased expression of POR mRNA (PMID 28433925)
- [2,4,4'-trichlorobiphenyl co-treated with 2,5,2',5'-tetrachlorobiphenyl co-treated with 2,4,5,2',5'-pentachlorobiphenyl co-treated with 2,2',3',4,4',5-hexachlorobiphenyl co-treated with 2,4,5,2',4',5'-hexachlorobiphenyl co-treated with PCB 180] results in increased expression of POU5F2 mRNA (PMID 25510870)
- [2,4,5,2',4',5'-hexachlorobiphenyl co-treated with Dietary Fats] results in decreased expression of PPARA mRNA (PMID 23618531)
- [bisphenol A co-treated with Tetrachlorodibenzodioxin co-treated with 2,4,5,2',4',5'-hexachlorobiphenyl co-treated with Diethylhexyl Phthalate] affects the reaction [[Dietary Fats co-treated with Sucrose] affects the expression of PPARA mRNA] (PMID 25909471)
- [Tetrachlorodibenzodioxin co-treated with bisphenol A co-treated with 2,4,5,2',4',5'-hexachlorobiphenyl co-treated with Diethylhexyl Phthalate co-treated with Dietary Fats] results in increased expression of PPARA mRNA (PMID 23756648)
- [bisphenol A co-treated with Diethylhexyl Phthalate co-treated with Tetrachlorodibenzodioxin co-treated with 2,4,5,2',4',5'-hexachlorobiphenyl] promotes the reaction [[Dietary Sucrose co-treated with Dietary Fats] results in decreased expression of PPARG mRNA] (PMID 30722647)
- [retinol acetate co-treated with 2,4,5,2',4',5'-hexachlorobiphenyl] results in increased expression of PPARG mRNA (PMID 31449830)
- [Tetrachlorodibenzodioxin co-treated with 2,4,5,2',4',5'-hexachlorobiphenyl co-treated with Diethylhexyl Phthalate co-treated with bisphenol A] results in increased expression of PPARGC1B mRNA (PMID 28433925)
- [2,4,4'-trichlorobiphenyl co-treated with 2,5,2',5'-tetrachlorobiphenyl co-treated with 2,4,5,2',5'-pentachlorobiphenyl co-treated with 2,2',3',4,4',5-hexachlorobiphenyl co-treated with 2,4,5,2',4',5'-hexachlorobiphenyl co-treated with PCB 180] results in decreased expression of PPFIA3 mRNA (PMID 25510870)
- [2,4,4'-trichlorobiphenyl co-treated with 2,5,2',5'-tetrachlorobiphenyl co-treated with 2,4,5,2',5'-pentachlorobiphenyl co-treated with 2,2',3',4,4',5-hexachlorobiphenyl co-treated with 2,4,5,2',4',5'-hexachlorobiphenyl co-treated with PCB 180] results in decreased expression of PPFIA4 mRNA (PMID 25510870)
- [2,4,4'-trichlorobiphenyl co-treated with 2,5,2',5'-tetrachlorobiphenyl co-treated with 2,4,5,2',5'-pentachlorobiphenyl co-treated with 2,2',3',4,4',5-hexachlorobiphenyl co-treated with 2,4,5,2',4',5'-hexachlorobiphenyl co-treated with PCB 180] results in increased expression of PPM1E mRNA (PMID 25510870)
- [2,4,4'-trichlorobiphenyl co-treated with 2,5,2',5'-tetrachlorobiphenyl co-treated with 2,4,5,2',5'-pentachlorobiphenyl co-treated with 2,2',3',4,4',5-hexachlorobiphenyl co-treated with 2,4,5,2',4',5'-hexachlorobiphenyl co-treated with PCB 180] results in decreased expression of PPM1J mRNA (PMID 25510870)
- [2,4,4'-trichlorobiphenyl co-treated with 2,5,2',5'-tetrachlorobiphenyl co-treated with 2,4,5,2',5'-pentachlorobiphenyl co-treated with 2,2',3',4,4',5-hexachlorobiphenyl co-treated with 2,4,5,2',4',5'-hexachlorobiphenyl co-treated with PCB 180] results in increased expression of PPNR mRNA (PMID 25510870)
- [2,4,4'-trichlorobiphenyl co-treated with 2,5,2',5'-tetrachlorobiphenyl co-treated with 2,4,5,2',5'-pentachlorobiphenyl co-treated with 2,2',3',4,4',5-hexachlorobiphenyl co-treated with 2,4,5,2',4',5'-hexachlorobiphenyl co-treated with PCB 180] results in decreased expression of PPP1R1B mRNA (PMID 25510870)
- [2,4,4'-trichlorobiphenyl co-treated with 2,5,2',5'-tetrachlorobiphenyl co-treated with 2,4,5,2',5'-pentachlorobiphenyl co-treated with 2,2',3',4,4',5-hexachlorobiphenyl co-treated with 2,4,5,2',4',5'-hexachlorobiphenyl co-treated with PCB 180] results in decreased expression of PPP1R1C mRNA (PMID 25510870)
